Reaction: Cyclohexane + Oxygen + NADH + H+ <=> Cyclohexanol + NAD+ + H2O
KEGG reaction R06945

[Equation]
Cyclohexane + Oxygen + NADH + H+ <=> Cyclohexanol + NAD+ + H2O

[Compounds]
- H2O (C00001, H2O)
- NAD+ (C00003, C21H28N7O14P2)
- NADH (C00004, C21H29N7O14P2)
- Oxygen (C00007, O2)
- H+ (C00080, H)
- Cyclohexanol (C00854, C6H12O)
- Cyclohexane (C11249, C6H12)

[Substrate-product pairs]
- NAD+ / NADH (RC00001)
- Cyclohexanol / Cyclohexane (RC00478)

[Pathways]
- Caprolactam degradation (map00930)
- Microbial metabolism in diverse environments (map01120)

[Enzymes]
- alkane 1-monooxygenase (EC 1.14.15.3)
- (EC 1.14.13.-)

[Orthologs]
- alkane 1-monooxygenase (alkB1_2, alkM, K00496)

[Comment]
- Alkane monooxygenase (K00496) requires rubredoxin and rubredoxin reductase.
